Diphenylpyraline hydrochloride (JAN)
KEGG drug D01172
Also called: Hispril (TN); Vena (TN)

## Properties
- Formula: C19H23NO. HCl
- Exact mass: 317.1546
- Mol weight: 317.85

## Efficacy
- Antiallergic, H1 receptor antagonist

## Targets
- HRH1

## Pathways of the targets
- Neuroactive ligand-receptor interaction (hsa04080)
- Inflammatory mediator regulation of TRP channels (hsa04750)

## Interactions
- Drug interaction

## Class
- Anti-allergic agent
- DG01557  Histamine receptor antagonist
- DG01482  Histamine receptor H1 antagonist
- Respiratory system agent
- DG01616  Xanthine derivative

## Classification
- Anatomical Therapeutic Chemical (ATC) classification > R RESPIRATORY SYSTEM > R06 ANTIHISTAMINES FOR SYSTEMIC USE > R06A ANTIHISTAMINES FOR SYSTEMIC USE > R06AA Aminoalkyl ethers > R06AA07 Diphenylpyraline
- Classification of Japanese OTC drugs > Agents for otolaryngologic use > 69 Oral medicine for nasal inflammation
- Risk category of Japanese OTC drugs > Second-class OTC drugs > Inorganic and organic chemicals > Diphenylpyraline
- Risk category of Japanese OTC drugs > Third-class OTC drugs > Inorganic and organic chemicals > Diphenylpyraline
- Drug groups > Anti-allergic agent > DG01557  Histamine receptor antagonist > DG01482  Histamine receptor H1 antagonist > DG01094  Diphenylpyraline
- Drug groups > Respiratory system agent > DG01616  Xanthine derivative > DG01094  Diphenylpyraline
- Target-based classification of drugs > G Protein-coupled receptors > Rhodopsin family > Histamine > HRH1

## Comment
- ATC code: R06AA07
- Chemical structure group: DG01094

## Cross-references
- CAS: 132-18-3
- PubChem: 7848235
- ChEBI: 31508
- LigandBox: D01172
- NIKKAJI: J422.608I
